Relations of Homo sapiens DCK in KEGG, through Pathway Commons
Pathway Commons derived these pairs by rule from the database's reactions. Any PMIDs belong to those reactions, and may not test the pair.

DCK catalyses a step that follows the step catalysed by AACS; AARS2; CARNS1; CARS2; DARS1; FARSA; GARS1; HARS2; IARS1; IARS2; KARS1; LARS2; MARS1; NARS1; NUDT12; PARS2; RARS1; RARS2; SARS1; SARS2; TARS2; VARS1; WARS2; YARS2.
DCK catalyses a step that precedes the step catalysed by CARNS1.